OR52E8 (olfactory receptor, family 52, subfamily E, member 8)
Signalling relations curated in SPIKE. Organism: Homo sapiens.

- Member of: Olfactory receptors-F52 (family)